A compound

Properties:
  Formula: C45H72O20
  Exact mass: 932.4617
  Mol weight: 933.04

Name of this compound: Scopoloside I
KEGG compound C17921

Cross-references:
  PubChem: 96024144
  ChEBI: 81384
  NIKKAJI: J507.222K
